Target: hsa-miR-197
Organism: Homo sapiens
Identifier: MIMAT0000227

Regulation collected from pathway and interaction resources:
1. STAT3 (Signal transducer and activator of transcription 3) induces transcription of hsa-miR-197 [TransmiR; PMID 25208211]